CellML model, repository amritchenko787/ChasteSimulationVersions: Mathematical simulations of ligand-gated and cell-type specific effects on the action potential of human atrium

Publication: PMID 19186188

This CellML model is known to run in PCEnv and COR to recreate the published results. The units have been checked and are consistent.
ABSTRACT: In the mammalian heart, myocytes and fibroblasts can communicate via gap junction, or connexin-mediated current flow. Some of the effects of this electrotonic coupling on the action potential waveform of the human ventricular myocyte have been analyzed in detail. The present study employs a recently developed mathematical model of the human atrial myocyte to investigate the consequences of this heterogeneous cell-cell interaction on the action potential of the human atrium. Two independent physiological processes which alter the physiology of the human atrium have been studied. i) The effects of the autonomic transmitter acetylcholine on the atrial action potential have been investigated by inclusion of a time-independent, acetylcholine-activated K+ current in this mathematical model of the atrial myocyte. ii) A non-selective cation current which is activated by natriuretic peptides has been incorporated into a previously published mathematical model of the cardiac fibroblast. These results identify subtle effects of acetylcholine, which arise from the nonlinear interactions between ionic currents in the human atrial myocyte. They also illustrate marked alterations in the action potential waveform arising from fibroblast-myocyte source-sink principles when the natriuretic peptide-mediated cation conductance is activated. Additional calculations also illustrate the effects of simultaneous activation of both of these cell-type specific conductances within the atrial myocardium. This study provides a basis for beginning to assess the utility of mathematical modeling in understanding detailed cell-cell interactions within the complex paracrine environment of the human atrial myocardium.
The complete original paper reference is cited below:
Mathematical simulations of ligand-gated and cell-type specific effects on the action potential of human atrium, Mary M. Maleckara, Joseph L. Greensteina, Natalia A. Trayanova and Wayne R. Giles, 2009, Progress in Biophysics and Molecular Biology , Currently in press (available online). (Full text and PDF versions of the article are available to subscribers on the journal website.) PubMed ID: 19186188

Component membrane
  values: V = -73.9419 millivolt, R = 8314 millijoule per mole kelvin, T = 306.15 kelvin, F = 96487 coulomb per mole, Cm = 0.05 nanoF, stim_offset = 0.1 second, stim_period = 1 second, stim_duration = 0.006 second, stim_amplitude = -310 picoA
  past = floor(time / stim_period) * stim_period
  i_Stim = {stim_amplitude if time - past >= stim_offset and time - past <= stim_offset + stim_duration; otherwise 0}
  I = i_Na + i_Ca_L + i_t + i_Kur + i_K1 + i_Kr + i_Ks + i_B_Na + i_B_Ca + i_NaK + i_CaP + i_NaCa + i_KACh + i_Stim
  d(V)/dtime = (-I) / Cm
  Q_tot = 0.05 * V
Component sodium_current
  values: P_Na = 0.0018 nanolitre per second, ScaleFactorGna = 1
  i_Na = ScaleFactorGna * P_Na * m * m * m * (0.9 * h1 + 0.1 * h2) * Na_c * V * F * F / (R * T) * (exp((V - E_Na) * F / (R * T)) - 1) / (exp(V * F / (R * T)) - 1)
  E_Na = R * T / F * ln(Na_c / Na_i)
Component sodium_current_m_gate
  values: m = 0.003325
  d(m)/dtime = (m_infinity - m) / tau_m
  m_factor = (V + 25.57) / 28.8
  m_infinity = 1 / (1 + exp((V + 27.12) / (-8.21)))
  tau_m = 4.2e-05 * exp((-m_factor) * m_factor) + 2.4e-05
Component sodium_current_h1_gate
  values: h1 = 0.875262
  d(h1)/dtime = (h_infinity - h1) / tau_h1
  h_infinity = 1 / (1 + exp((V + 63.6) / 5.3))
  h_factor = 1 / (1 + exp((V + 35.1) / 3.2))
  tau_h1 = 0.03 * h_factor + 0.0003
Component sodium_current_h2_gate
  values: h2 = 0.870692
  d(h2)/dtime = (h_infinity - h2) / tau_h2
  tau_h2 = 0.12 * h_factor + 0.003
Component L_type_Ca_channel
  values: g_Ca_L = 6.75 nanoS, ScaleFactorGCaL = 1, E_Ca_app = 60 millivolt, k_Ca = 0.025 millimolar
  i_Ca_L = ScaleFactorGCaL * g_Ca_L * d_L * (f_Ca * f_L1 + (1 - f_Ca) * f_L2) * (V - E_Ca_app)
  f_Ca = Ca_d / (Ca_d + k_Ca)
Component L_type_Ca_channel_d_L_gate
  values: d_L = 1.4e-05
  d(d_L)/dtime = (d_L_infinity - d_L) / tau_d_L
  d_L_infinity = 1 / (1 + exp((V + 9) / (-5.8)))
  d_L_factor = (V + 35) / 30
  tau_d_L = 0.0027 * exp((-d_L_factor) * d_L_factor) + 0.002
Component L_type_Ca_channel_f_L1_gate
  values: f_L1 = 0.998578
  d(f_L1)/dtime = (f_L_infinity - f_L1) / tau_f_L1
  f_L_infinity = 1 / (1 + exp((V + 27.4) / 7.1))
  f_L_factor = V + 40
  tau_f_L1 = 0.161 * exp((-f_L_factor) * f_L_factor / 14.4 / 14.4) + 0.01
Component L_type_Ca_channel_f_L2_gate
  values: f_L2 = 0.998561
  d(f_L2)/dtime = (f_L_infinity - f_L2) / tau_f_L2
  tau_f_L2 = 1.3323 * exp((-f_L_factor) * f_L_factor / 14.2 / 14.2) + 0.0626
Component Ca_independent_transient_outward_K_current
  values: g_t = 8.25 nanoS, ScaleFactorIto = 1
  i_t = ScaleFactorIto * g_t * r * s * (V - E_K)
  E_K = R * T / F * ln(K_c / K_i)
Component Ca_independent_transient_outward_K_current_r_gate
  values: r = 0.001098
  d(r)/dtime = (r_infinity - r) / tau_r
  r_infinity = 1 / (1 + exp((V - 1) / (-11)))
  tau_r = 0.0035 * exp((-V) * V / 30 / 30) + 0.0015
Component Ca_independent_transient_outward_K_current_s_gate
  values: s = 0.948202
  d(s)/dtime = (s_infinity - s) / tau_s
  s_infinity = 1 / (1 + exp((V + 40.5) / 11.5))
  s_factor = (V + 52.45) / 15.8827
  tau_s = 0.025635 * exp((-s_factor) * s_factor) + 0.01414
Component ultra_rapid_K_current
  values: g_kur = 2.25 nanoS, ScaleFactorGKur = 1
  i_Kur = ScaleFactorGKur * g_kur * a_ur * i_ur * (V - E_K)
Component ultra_rapid_K_current_aur_gate
  values: a_ur = 0.000371
  d(a_ur)/dtime = (a_ur_infinity - a_ur) / tau_a_ur
  a_ur_infinity = 1 / (1 + exp((-(V + 6)) / 8.6))
  tau_a_ur = 0.009 / (1 + exp((V + 5) / 12)) + 0.0005
Component ultra_rapid_K_current_iur_gate
  values: i_ur = 0.966869
  d(i_ur)/dtime = (i_ur_infinity - i_ur) / tau_i_ur
  i_ur_infinity = 1 / (1 + exp((V + 7.5) / 10))
  tau_i_ur = 0.59 / (1 + exp((V + 60) / 10)) + 3.05
Component inward_rectifier
  values: g_K1 = 3.1 nanoS, ScaleFactorGK1 = 1
  i_K1 = ScaleFactorGK1 * g_K1 * (K_c / 1)^0.4457 * (V - E_K) / (1 + exp(1.5 * (V - E_K + 3.6) * F / (R * T)))
Component delayed_rectifier_K_currents
  values: g_Ks = 1 nanoS, ScaleFactorGks = 1, g_Kr = 0.5 nanoS, ScaleFactorGkr = 1
  factorAZD = (1 - 1 / (1 + exp((-(AZD - 0.6)) / 0.12))) / 0.9933
  i_Ks = ScaleFactorGks * g_Ks * n * (V - E_K)
  i_Kr = ScaleFactorGkr * g_Kr * factorAZD * pa * pip * (V - E_K)
Component delayed_rectifier_K_currents_n_gate
  values: n = 0.004661
  d(n)/dtime = (n_infinity - n) / tau_n
  n_infinity = 1 / (1 + exp((V - 19.9) / (-12.7)))
  n_factor = (V - 20) / 20
  tau_n = 0.7 + 0.4 * exp((-n_factor) * n_factor)
Component delayed_rectifier_K_currents_pa_gate
  values: pa = 5.4e-05, AZD = 0
  d(pa)/dtime = (p_a_infinity - pa) / tau_pa
  p_a_infinity = 1 / (1 + exp((V + 15 + 10 * AZD) / (-6)))
  pa_factor = (V + 20.1376) / 22.1996
  tau_pa = 0.03118 + 0.21718 * exp((-pa_factor) * pa_factor)
Component delayed_rectifier_K_currents_pi_gate
  pip = 1 / (1 + exp((V + 55) / 24))
Component background_currents
  values: g_B_Na = 0.060599 nanoS, g_B_Ca = 0.078681 nanoS
  i_B_Na = g_B_Na * (V - E_Na)
  i_B_Ca = g_B_Ca * (V - E_Ca)
  E_Ca = R * T / (2 * F) * ln(Ca_c / Ca_i)
Component sodium_potassium_pump
  values: K_NaK_K = 1 millimolar, i_NaK_max = 68.55 picoA, ScaleFactorGNaK = 1, pow_K_NaK_Na_15 = 36.4829 millimolar15
  pow_Na_i_15 = Na_i^1.5
  i_NaK = ScaleFactorGNaK * i_NaK_max * K_c / (K_c + K_NaK_K) * pow_Na_i_15 / (pow_Na_i_15 + pow_K_NaK_Na_15) * (V + 150) / (V + 200)
Component sarcolemmal_calcium_pump_current
  values: i_CaP_max = 4 picoA, k_CaP = 0.0002 millimolar
  i_CaP = i_CaP_max * Ca_i / (Ca_i + k_CaP)
Component Na_Ca_ion_exchanger_current
  values: ScaleFactorGNaCa = 1, K_NaCa = 0.0374842 picoA per millimolar 4, d_NaCa = 0.0003 per millimolar 4, gamma_Na = 0.45
  i_NaCa = ScaleFactorGNaCa * K_NaCa * (Na_i * Na_i * Na_i * Ca_c * exp(F * V * gamma_Na / (R * T)) - Na_c * Na_c * Na_c * Ca_i * exp((gamma_Na - 1) * V * F / (R * T))) / (1 + d_NaCa * (Na_c * Na_c * Na_c * Ca_i + Na_i * Na_i * Na_i * Ca_c))
Component ACh_dependent_K_current
  values: ACh = 1e-24 millimolar
  i_KACh = 10000 / (1 + 9.13652 * 1^0.477811 / ACh^0.477811) * (0.0517 + 0.4516 / (1 + exp((V + 59.53) / 17.18))) * (V - E_K) * Cm
Component intracellular_ion_concentrations
  values: Na_i = 8.48853 millimolar, Ca_i = 6.5e-05 millimolar, K_i = 129.502 millimolar, Ca_d = 7.1e-05 millimolar, phi_Na_en = 0 picoA, Vol_i = 0.005884 nanolitre, Vol_d = 0.00011768 nanolitre, tau_di = 0.01 second
  d(K_i)/dtime = (-(i_t + i_Kur + i_K1 + i_Ks + i_Kr + i_KACh - 2 * i_NaK + i_Stim)) / (Vol_i * F)
  d(Na_i)/dtime = (-(i_Na + i_B_Na + 3 * i_NaCa + 3 * i_NaK + phi_Na_en)) / (Vol_i * F)
  d(Ca_i)/dtime = (-(i_B_Ca + i_CaP + i_up - (i_di + i_rel + 2 * i_NaCa))) / (2 * Vol_i * F) - 1 * J_O
  d(Ca_d)/dtime = (-(i_Ca_L + i_di)) / (2 * Vol_d * F)
  i_di = (Ca_d - Ca_i) * 2 * Vol_d * F / tau_di
Component intracellular_Ca_buffering
  values: O_C = 0.026604, O_TC = 0.012843, O_TMgC = 0.190077, O_TMgMg = 0.714719, O = 1.38222, Mg_i = 2.5 millimolar
  J_O_C = 200000 * Ca_i * (1 - O_C) - 476 * O_C
  J_O_TC = 78400 * Ca_i * (1 - O_TC) - 392 * O_TC
  J_O_TMgC = 200000 * Ca_i * (1 - O_TMgC - O_TMgMg) - 6.6 * O_TMgC
  J_O_TMgMg = 2000 * Mg_i * (1 - O_TMgC - O_TMgMg) - 666 * O_TMgMg
  d(O_C)/dtime = J_O_C
  d(O_TC)/dtime = J_O_TC
  d(O_TMgC)/dtime = J_O_TMgC
  d(O_TMgMg)/dtime = J_O_TMgMg
  J_O = 0.08 * J_O_TC + 0.16 * J_O_TMgC + 0.045 * J_O_C
  d(O)/dtime = J_O
Component cleft_space_ion_concentrations
  values: Na_c = 130.019 millimolar, Ca_c = 1.81442 millimolar, K_c = 5.58824 millimolar, Vol_c = 0.000800224 nanolitre, tau_Na = 14.3 second, tau_K = 10 second, tau_Ca = 24.7 second, Na_b = 130 millimolar, Ca_b = 1.8 millimolar, K_b = 5.4 millimolar
  d(Ca_c)/dtime = (Ca_b - Ca_c) / tau_Ca + (i_Ca_L + i_B_Ca + i_CaP - 2 * i_NaCa) / (2 * Vol_c * F)
  d(K_c)/dtime = (K_b - K_c) / tau_K + (i_t + i_Kur + i_K1 + i_Ks + i_Kr - 2 * i_NaK) / (Vol_c * F)
  d(Na_c)/dtime = (Na_b - Na_c) / tau_Na + (i_Na + i_B_Na + 3 * i_NaCa + 3 * i_NaK + phi_Na_en) / (Vol_c * F)
Component Ca_handling_by_the_SR
  values: I_up_max = 2800 picoA, k_cyca = 0.0003 millimolar, k_srca = 0.5 millimolar, k_xcs = 0.4, alpha_rel = 200000 picoA per millimolar, Ca_rel = 0.630471 millimolar, Ca_up = 0.646226 millimolar, Vol_up = 0.0003969 nanolitre, Vol_rel = 4.41e-05 nanolitre, r_recov = 0.815 per second, O_Calse = 0.43071, F1 = 0.45453, F2 = 0.002665, tau_tr = 0.01 second, k_rel_i = 0.0003 millimolar, k_rel_d = 0.003 millimolar
  r_Ca_d_term = Ca_d / (Ca_d + k_rel_d)
  r_Ca_i_term = Ca_i / (Ca_i + k_rel_i)
  r_Ca_d_factor = r_Ca_d_term * r_Ca_d_term * r_Ca_d_term * r_Ca_d_term
  r_Ca_i_factor = r_Ca_i_term * r_Ca_i_term * r_Ca_i_term * r_Ca_i_term
  r_act = 203.8 * (r_Ca_i_factor + r_Ca_d_factor)
  r_inact = 33.96 + 339.6 * r_Ca_i_factor
  d(F1)/dtime = r_recov * (1 - F1 - F2) - r_act * F1
  d(F2)/dtime = r_act * F1 - r_inact * F2
  i_rel_f2 = F2 / (F2 + 0.25)
  i_rel_factor = i_rel_f2 * i_rel_f2
  i_rel = alpha_rel * i_rel_factor * (Ca_rel - Ca_i)
  i_up = I_up_max * (Ca_i / k_cyca - k_xcs * k_xcs * Ca_up / k_srca) / ((Ca_i + k_cyca) / k_cyca + k_xcs * (Ca_up + k_srca) / k_srca)
  i_tr = (Ca_up - Ca_rel) * 2 * Vol_rel * F / tau_tr
  J_O_Calse = 480 * Ca_rel * (1 - O_Calse) - 400 * O_Calse
  d(O_Calse)/dtime = J_O_Calse
  d(Ca_up)/dtime = (i_up - i_tr) / (2 * Vol_up * F)
  d(Ca_rel)/dtime = (i_tr - i_rel) / (2 * Vol_rel * F) - 31 * J_O_Calse